CNKSR1 (connector enhancer of kinase suppressor of Ras 1)
Homo sapiens, PhosphoSitePlus regulatory sites

Protein type: Adaptor/scaffold; G protein regulator, misc.
UniProt: Q969H4

Modified sites with a known effect (4):
- S22 phosphorylation: WLRGLDDsLQDYPFE | domain SAM_1 | function: molecular association, regulation; protein conformation | process: cell growth, induced | protein binding: Akt1 (induced) | note: oligomerization, invasion of cancer cells | PMID 27769899
- K414 acetylation: DGWLLLRkAPGGFMG | domain PH | function: molecular association, regulation; intracellular localization; phosphorylation | process: cell motility, induced; cell growth, induced; signaling pathway regulation | protein binding: RAF1 (induced) | note: ERK phosphorylation. Stimulates RAF/MEK/ERK pathway and mediates oncogenic RAS signaling | PMID 28819643
- Y519 phosphorylation: PPREEDCySETEAED | function: intracellular localization | process: transcription, inhibited | PMID 26319181
- Y665 phosphorylation: KEQNRELySEGLGAW | function: activity, induced; molecular association, regulation; phosphorylation | process: cell growth, induced; transcription, inhibited; signaling pathway regulation | protein binding: EFNB1 (induced); RAF1 (induced) | PMID 24825906; 26319181
